coenzyme ferredoxin 420-5 (cpd15870) in ModelSEED biochemistry

formula C44H50N8O27P, charge -7, mass 1153.0

BiGG f420_5

Formed in:
- L-Glutamate + GTP + coenzyme ferredoxin 420-4 <=> Phosphate + GDP + H+ + coenzyme ferredoxin 420-5 (rxn10529)
Consumed in:
- L-Glutamate + GTP + coenzyme ferredoxin 420-5 <=> Phosphate + GDP + H+ + coenzyme ferredoxin 420-6 (rxn10530)